Indole-5,6-quinone + Oxygen <=> Eumelanin + H2O
KEGG reaction R04886

## Equation
Indole-5,6-quinone + Oxygen <=> Eumelanin + H2O

## Compounds
- H2O (C00001, H2O)
- Oxygen (C00007, O2)
- Indole-5,6-quinone (C05579, C8H5NO2)
- Eumelanin (C17937, C16H8N2O4R2)

## Pathways
- Tyrosine metabolism (map00350)
- Metabolic pathways (map01100)
